Possible Homo sapiens genes, matched automatically to the figure's text: EGFR, EGF, CDH1, TRPM7, SOX4, FOXC2, ZEB1
Possible Mus musculus genes, matched automatically to the figure's text: Egfr, ras, Egf, Cdh1, Trpm7, Sox4, Foxc2, Zeb1

Caption: The TRPM7 ion channel is involved in: (1) the epithelial-mesenchymal transition (EMT); and (2) cell migration/invasion in breast carcinoma. Cells must convert their epithelial-like phenotype to mesenchymal-like phenotype in order to acquire a more invasive profile. This involves the loss of cell contacts, modification of the cytoskeleton and increased cell migration and invasion. Breast cancer cells overexpress the TRPM7 channel, a chanzyme. The epidermal growth factor (EGF) allows an increase in the influx of calcium via the EGFR-phospholipase C (PLC) signaling pathway allowing the activation of the channel activity of TRPM7. The elevation of cytosolic calcium induces activation of ERK1/2 and the signal transducer and activator of transcription 3 (STAT3), participating in the expression of vimentin, markers of EMT. The kinase activity of TRPM7 allows phosphorylation (P) of the heavy chain of myosin II (MHC) on the domain responsible for the assembly of myosin filaments, inducing decoupling of the cytoskeleton and cytoskeleton relaxation. Relaxation is associated inversely with regulation by cytoskeletal tension of SRY-Box Transcription Factor 4 (SOX4) expression, participating in the transcription of mesenchymal markers such as Snail1, FOXC2, GSC, SIX1, Twist1, HOXB7 and ZEB1. In addition, MHC phosphorylation by TRPM7 promotes local relaxation of cortical tension and leads to the control of cell-cell adhesion and the transformation of focal adhesions into podosomes, participating in polarized cell movement. The association of TRPM7 with the actomyosin cytoskeleton is Ca2+-dependent, which means that the ion influx partly regulates the kinase domain via the interaction with its substrates. TRPM7 is also involved in the phosphorylation of Src and the downstream recruitment of signal molecules such as p38, ERK, JNK, involved in the migration, invasion and metastasis development of breast cancer cells. Created using source BioRender.com source, accessed on 5 October 2021.
Paper: TRPM7 Ion Channel: Oncogenic Roles and Therapeutic Potential in Breast Cancer. Clément Cordier, et al. Cancers (Basel). 2021 Dec;13(24):6322. PMC8699295, F3
Pathway figure: TRPM7 Ion Channel: Oncogenic Roles and Therapeutic Potential in Breast Cancer
